Candidate Homo sapiens genes, from OCR of the figure and alias matching: ASS1, ADCY2, ADCY3, ADCY5, ADCY6, ADCY8, ADCY9, ADCY10, ADCY4, ADCY1, ADCY7, F2, F3, RPL14

Caption: Chemical structures of representatives of abyssomicins and the role of AbmU in the biosynthetic pathway of neoabyssomicins. (A) Chemical structures for representatives of type II abyssomicins; 1–3 were isolated from S. koyangensis SCSIO 5802. (B) Chemical structures of representatives of type I compounds. (C) Genetic organization of the neoabyssomicin/abyssomicin biosynthetic gene cluster in S. koyangensis SCSIO 5802. The [4 + 2] cyclase is shaded in brown. (D) Proposed pathway for neoabyssomicin/abyssomicin construction in S. koyangensis SCSIO 5802; the AbmU-catalyzed transformation has been validated in this work.
Paper: Nonspecific Heme-Binding Cyclase, AbmU, Catalyzes [4 + 2] Cycloaddition during Neoabyssomicin Biosynthesis. Qinglian Li, et al. ACS Omega. 2020 Aug 18;5(32):20548-20557. PMC7439702, Figure 1
Pathway figure: Chemical structures of representatives of abyssomicins and the role of AbmU in the biosynthetic pathway of neoabyssomicins
